Kinase: CDK2 (cyclin-dependent kinase 2 S homeolog)
Species: Xenopus laevis
Database: PhosphoSitePlus kinase-substrate dataset
Notation: residue and position, then seven residues on each side, with modifiable residues in lower case

Substrates (1):
- cdc25c-b: T138 LPRLLCStPSFKKTS in M-inducer_phosp (in vitro, human kinase)
